Escherichia coli serotype O:85/Salmonella enterica serotype O:17 O antigen biosynthesis

Organisms with evidence: Bacillus subtilis subsp. subtilis str. 168, Escherichia coli str. K-12 substr. MG1655, Staphylococcus aureus, Bacillus spizizenii str. W23, Escherichia coli
Source: MetaCyc
The source copy stores no step order; order and directions below are inferred from shared metabolites.

Reactions in order:
1. UDP-N-acetyl-α-D-glucosamine + di-trans,octa-cis-undecaprenyl phosphate => N-acetyl-α-D-glucosaminyldiphospho-ditrans,octacis-undecaprenol + UMP (EC 2.7.8.33; GLCNACPTRANS-RXN)
   enzyme: UDP-N-acetylglucosamine—undecaprenyl-phosphate N-acetylglucosaminephosphotransferase [Bacillus subtilis], encoded by tagO (BSU35530); inhibited by a tunicamycin; located in plasma membrane (sensu Gram-positive Bacteria)
   enzyme: UDP-N-acetylglucosamine—undecaprenyl-phosphate N-acetylglucosaminephosphotransferase [Escherichia coli], encoded by rfe (b3784); cofactors: Mg2+; activated by CHAPS; inhibited by a tunicamycin; located in inner membrane (sensu Gram-negative Bacteria), cell wall (sensu Gram-negative Bacteria)
   enzyme: UDP-N-acetylglucosamine—undecaprenyl-phosphate N-acetylglucosaminephosphotransferase [Staphylococcus aureus], encoded by tarO (X5EH87); inhibited by a tunicamycin
   enzyme: undecaprenyl-phosphate N-acetylglucosaminyl 1-phosphate transferase [Bacillus subtilis], encoded by tarO (Q3V4K4); inhibited by a tunicamycin
   enzyme: UDP-N-acetylglucosamine—undecaprenyl-phosphate N-acetylglucosaminephosphotransferase, gene not recorded
   enzyme: UDP-N-acetylglucosamine-undecaprenyl-phosphate N-acetylglucosaminephosphotransferase [Escherichia coli], encoded by wecA
2. UDP-α-D-galactofuranose + N-acetyl-α-D-glucosaminyldiphospho-ditrans,octacis-undecaprenol => beta-D-Galf-(1->3)-alpha-D-GlcNAc-PP-undecaprenol + UDP + H+ (EC 2.4.1.-; RXN-21874)
   enzyme: galactofuranosyl transferase, gene not recorded
3. UDP-N-acetyl-α-D-glucosamine <=> UDP-N-acetyl-α-D-mannosamine (EC 5.1.3.14; UDPGLCNACEPIM-RXN)
   enzyme: UDP-N-acetylglucosamine 2-epimerase [Bacillus subtilis], encoded by mnaA (B7ZDM2)
   enzyme: UDP-N-acetyl glucosamine 2-epimerase [Staphylococcus aureus], encoded by mnaA (Q9REV4); inhibited by a tunicamycin
   enzyme: UDP-N-acetylglucosamine 2-epimerase [Escherichia coli], encoded by wecB (b3786); activated by UDP-N-acetyl-α-D-glucosamine; located in cytosol
   enzyme: UDP-N-acetylglucosamine 2-epimerase [Bacillus subtilis], encoded by mnaA (BSU35660); located in cytosol
4. UDP-N-acetyl-α-D-mannosamine + beta-D-Galf-(1->3)-alpha-D-GlcNAc-PP-undecaprenol => UDP + beta-D-ManNAc-(1->6)-beta-D-Galf-(1->3)-alpha-D-GlcNAc-PP-Und + H+ (EC 2.4.1.-; RXN-21876)
   enzyme: glycosyltransferase, gene not recorded
   follows step 2
5. UDP-α-D-galactose + beta-D-ManNAc-(1->6)-beta-D-Galf-(1->3)-alpha-D-GlcNAc-PP-Und => UDP + alpha-D-Gal-(1->3)-beta-D-ManNAc-(1->6)-beta-D-Galf-(1->3)-alpha-D-GlcNAc-PP-Und + H+ (EC 2.4.1.-; RXN-21877)
   enzyme: glycosyltransferase, gene not recorded
6. UDP-α-D-galactofuranose + alpha-D-Gal-(1->3)-beta-D-ManNAc-(1->6)-beta-D-Galf-(1->3)-alpha-D-GlcNAc-PP-Und => UDP + alpha-D-Galf-(1->4)-alpha-D-Gal-(1->3)-beta-D-ManNAc-(1->6)-beta-D-Galf-(1->3)-alpha-D-GlcNAc-PP-Und + H+ (EC 2.4.1.-; RXN-21878)
   enzyme: glycosyltranferase, gene not recorded
7. alpha-D-Galf-(1->4)-alpha-D-Gal-(1->3)-beta-D-ManNAc-(1->6)-beta-D-Galf-(1->3)-alpha-D-GlcNAc-PP-Und + H+ [out] => alpha-D-Galf-(1->4)-alpha-D-Gal-(1->3)-beta-D-ManNAc-(1->6)-beta-D-Galf-(1->3)-alpha-D-GlcNAc-PP-Und [out] + H+ (TRANS-RXN-440)
   enzyme: Escherichia coli O:85 antigen repeat unit flippase, gene not recorded
8. 2 alpha-D-Galf-(1->4)-alpha-D-Gal-(1->3)-beta-D-ManNAc-(1->6)-beta-D-Galf-(1->3)-alpha-D-GlcNAc-PP-Und => Escherichia coli serotype O:85 O antigen + di-trans,octa-cis-undecaprenyl diphosphate + H+ (EC 2.4.99.-; RXN-22067)
   enzyme: Escherichia coli O:85 antigen polymerase, gene not recorded
   follows step 6

Genes (6): tagO, rfe, tarO, wecA, mnaA, wecB

Identifier: PWY-8207
Synonyms: Salmonella enterica group J O antigen biosynthesis
Pathway class: O-Antigen Biosynthesis
Expected taxonomic range: Bacteria
